Reaction: S-glutathionyl-ethacrynic-acid [side 1] + H(+) [side 2] + ADP [side 2] + phosphate [side 2] = S-glutathionyl-ethacrynic-acid [side 2] + ATP [side 2] + H2O [side 2]
Mass and charge balanced. Transport between compartments.

The same reaction in each source database:
- BiGG: ADP C10H12N5O10P2 [cytosol] + 2 H+ [cytosol] + Phosphate [cytosol] + S-glutathionyl-ethacrynic-acid [extracellular] = ATP C10H12N5O13P3 [cytosol] + H2O H2O [cytosol] + S-glutathionyl-ethacrynic-acid [cytosol]
- BiGG: ADP C10H12N5O10P2 [cytosol] + H+ [cytosol] + Phosphate [cytosol] + S-glutathionyl-ethacrynic-acid [extracellular] = ATP C10H12N5O13P3 [cytosol] + H2O H2O [cytosol] + S-glutathionyl-ethacrynic-acid [cytosol]

Names: ATP-binding Cassette (ABC); ATP-Binding Cassette (ABC)
EC numbers: 3.A.1.208.15
Source identifiers: BiGG r1533, BiGG r1533_1
MetaNetX MNXR105503
